Pathway figure: Rhodopsin-dependent IR signaling pathway in photoreceptor cells
Paper: A Non-Canonical Rhodopsin-Mediated Insulin Receptor Signaling Pathway in Retinal Photoreceptor Neurons. Ammaji Rajala, et al. Cell Biol Int. ;44(4):1020-1027. PMC7078023, F1
Text mining of the figure suggests these Homo sapiens genes: TYR, SRC, PTPN1, GRB14

Caption: The insulin receptor (IR) in the retina is constitutively phosphorylated (A). Under dark-adapted conditions, PTP1B binds to the IR, dephosphorylates the tyrosine on the IR, and inactivates IR signaling (B). Upon light-activation, an adapter protein, Grb14 undergoes tyrosine phosphorylation by a rhodopsin-dependent (D) non-receptor tyrosine kinase, Src. The phosphorylated-Grb14 binds to PTP1B and inactivates it (E), thereby promoting the IR signaling pathway in photoreceptor cells (F).
